Sucrose biosynthesis
Organism: Saccharomyces cerevisiae. WikiPathways WP14.
Classified as: sucrose biosynthetic pathway

Sucrose is synthesized from the precursors UDP-glucose and fructose 6-phosphate, which are converted into sucrose 6-phosphate by the enzyme sucrose-6-phosphate synthase. Sucrose 6-phosphate is then dephosphorylated by sucrose phosphatase, resulting in the formation of sucrose, which can be exported to other tissues. Although the reaction catalyzed by sucrose 6-phosphate synthase is energetically unfavorable, the hydrolysis of sucrose 6-phosphate to sucrose is highly exergonic, driving the overall synthesis of sucrose in an essentially irreversible manner.

How the pathway is wired (the order is not curated; it follows the arrows of the diagram):
1. fructose-1,6-bisphosphate + H₂O leads to fructose-6-phosphate + phosphate (catalysed by FBP1)
2. fructose-6-phosphate + ADP leads to fructose + ATP
3. fructose-6-phosphate leads to glucose-6-phosphate (catalysed by PGI1)
4. glucose-6-phosphate leads to glucose-1-phosphate (catalysed by (PGM1, PGM2))
5. glucose-1-phosphate + UTP leads to UDP-D-glucose + pyrophosphate (catalysed by (YHL012W, UGP1))
6. UDP-D-glucose + fructose leads to sucrose + UDP
7. UDP-D-glucose + fructose-6-phosphate leads to Sucrose-6-phosphate + UDP
8. Sucrose-6-phosphate + H₂O leads to sucrose + phosphate

Members (6): YHL012W, UGP1, PGM1, PGM2, FBP1, PGI1

Compounds: Sucrose-6-phosphate (CHEBI:131603), H₂O (CHEBI:15377), UDP (CHEBI:17659), UDP-D-glucose (CHEBI:18066), fructose-1,6-bisphosphate, UTP (CHEBI:15713), phosphate (CAS 14265-44-2), ADP (CAS 58-64-0), ATP (CAS 1927-31-7), fructose (CAS 7776-48-9), glucose-6-phosphate (CAS 59-56-3), fructose-6-phosphate (CAS 643-13-0), glucose-1-phosphate (CHEBI:16077), sucrose (CAS 57-50-1), pyrophosphate (CAS 2466-09-3)

References:
- Marques WL et al. (2016) Sucrose and Saccharomyces cerevisiae: a relationship most sweet. FEMS Yeast Res. PMID 26658003